Reaction: 14,15-diHETE (MNXM1559470) = 14,15-epoxy-(5Z,8Z,11Z,17Z)-eicosatetraenoate (MNXM33362) + H2O (WATER)
Mass and charge balanced.
Compounds:
- 14,15-diHETE (MNXM1559470; metacycM:14-15-DiHETE), C20H31O4, charge -1, SMILES CCCCCC(O)C(O)/C=C/C=C/C=C\C/C=C\CCCC(=O)[O-]
- 14,15-epoxy-(5Z,8Z,11Z,17Z)-eicosatetraenoate (MNXM33362; chebi:136443), C20H29O3, charge -1, SMILES CC/C=C\CC1OC1C/C=C\C/C=C\C/C=C\CCCC(=O)[O-]
- H2O (WATER; mnx:WATER), H2O, charge 0, SMILES [H]O[H]

The same reaction in each source database:
- MetaCyc: 14(15)-EpETE + H2O => 14,15-diHETE

Names: soluble epoxide hydrolase
EC numbers: 3.3.2.10 (soluble epoxide hydrolase)
Source identifiers: MetaCyc RXN-23495
MetaNetX MNXR200083
